Pathway figure: GLP-1 signaling pathway in the brain
Paper: Metabolic breakdown: Linking insulin resistance and mitochondrial dysfunction to neurodegeneration in Alzheimer’s disease. Simona Lanzillotta, et al. Neural Regen Res. 2026 Jun;21(6). PMC13211837, F3
Automatic matches of the figure's words to Homo sapiens gene names (unchecked): MTOR, C3, C2

Caption: GLP-1 signaling pathway in the brain.(A) Physiological conditions. The binding of GLP-1 to its receptor (GLP-1R) initiates a signaling cascade that regulates multiple intracellular pathways, promoting neuronal survival and functions. Activation of the AC-cAMP-PKA pathway leads to phosphorylation of CREB, a transcription factor essential for neuroplasticity and cell survival. CREB activation induces the transcription of anti-apoptotic factors (Bcl-2, Bcl-XL), safeguarding neurons against cell death. In parallel, increased Ca²⁺ influx enhances neurotransmitter release and synaptic plasticity mechanisms. Additionally, EPAC activation stimulates the MAPK cascade, supporting long-term gene regulation, cellular repair, and neuroprotection. The PI3K-AKT pathway, activated via Gβγ subunits, converges with insulin signaling, reinforcing neurotrophic and metabolic homeostasis. (B) Pathological conditions. GLP-1 signaling impairment disrupts these protective mechanisms. AC-cAMP-PKA pathway inactivation prevents CREB phosphorylation, reducing transcription of anti-apoptotic genes and promoting neuronal apoptosis and neurodegeneration. Additionally, decreased Ca²⁺ influx leads to impaired neurotransmitter release and weakened synaptic plasticity. EPAC inactivation halts MAPK cascade signaling, reducing cellular repair and increasing vulnerability to neurodegenerative stressors. Furthermore, PI3K–AKT pathway inhibition exacerbates BIR, impairing neuronal metabolism and survival. Black arrows: physiological activation of neuroprotective pathways. Red arrows: pathological alterations contributing to neurodegeneration. Created with BioRender.com. AC: Adenylate cyclase; ADP: adenosine diphosphate; AKT: protein kinase B; ATP: adenosine triphosphate; Bcl-2: B-cell lymphoma 2; Bcl-XL: B-cell lymphoma-extra large; Ca²⁺: calcium ion; cAMP: cyclic adenosine monophosphate; CI–V: mitochondrial complexes I–V; CREB: cAMP response element-binding protein; CV: complex V; DPPIV: dipeptidyl peptidase IV; EPAC: exchange protein directly activated by cAMP; GLP-1: glucagon-like peptide 1; GLP-1R: glucagon-like peptide 1 receptor; GSK3β: glycogen synthase kinase 3 beta; K⁺: potassium ion; MAPK: mitogen-activated protein kinase; mTOR: mammalian target of rapamycin; OXPHOS: oxidative phosphorylation; P: phosphorylation; p70S6K: ribosomal protein S6 kinase beta-1; PI3K: phosphoinositide 3-kinase; PKA: protein kinase A; ROS: reactive oxygen species; TCA: tricarboxylic acid or Krebs
